A logical model

f active inputs are exactly {ERK, JUN, p38, SHH, mTORC1}; level 1 if active inputs are exactly {ERK, JUN, p38, SHH, AR_ERG}; level 1 if active inputs are exactly {ERK, JUN, p38, SHH, AR_ERG, mTORC1}; level 1 if active inputs are exactly {ERK, JUN, p38, SHH, TCF}; level 1 if active inputs are exactly {ERK, JUN, p38, SHH, TCF, mTORC1}; level 1 if active inputs are exactly {ERK, JUN, p38, SHH, TCF, AR_ERG}; level 1 if active inputs are exactly {ERK, JUN, p38, SHH, TCF, AR_ERG, mTORC1}; level 1 if active inputs are exactly {ERK, JUN, NF_kB, p38}; level 1 if active inputs are exactly {ERK, JUN, NF_kB, p38, mTORC1}; level 1 if active inputs are exactly {ERK, JUN, NF_kB, p38, AR_ERG}; level 1 if active inputs are exactly {ERK, JUN, NF_kB, p38, AR_ERG, mTORC1}; level 1 if active inputs are exactly {ERK, JUN, NF_kB, p38, TCF}; level 1 if active inputs are exactly {ERK, JUN, NF_kB, p38, TCF, mTORC1}; level 1 if active inputs are exactly {ERK, JUN, NF_kB, p38, TCF, AR_ERG}; level 1 if active inputs are exactly {ERK, JUN, NF_kB, p38, TCF, AR_ERG, mTORC1}; level 1 if active inputs are exactly {ERK, JUN, NF_kB, p38, SHH}; level 1 if active inputs are exactly {ERK, JUN, NF_kB, p38, SHH, mTORC1}; level 1 if active inputs are exactly {ERK, JUN, NF_kB, p38, SHH, AR_ERG}; level 1 if active inputs are exactly {ERK, JUN, NF_kB, p38, SHH, AR_ERG, mTORC1}; level 1 if active inputs are exactly {ERK, JUN, NF_kB, p38, SHH, TCF}; level 1 if active inputs are exactly {ERK, JUN, NF_kB, p38, SHH, TCF, mTORC1}; level 1 if active inputs are exactly {ERK, JUN, NF_kB, p38, SHH, TCF, AR_ERG}; level 1 if active inputs are exactly {ERK, JUN, NF_kB, p38, SHH, TCF, AR_ERG, mTORC1}; level 1 if active inputs are exactly {ERK, JUN, GLI, p38}; level 1 if active inputs are exactly {ERK, JUN, GLI, p38, mTORC1}; level 1 if active inputs are exactly {ERK, JUN, GLI, p38, AR_ERG}; level 1 if active inputs are exactly {ERK, JUN, GLI, p38, AR_ERG, mTORC1}; level 1 if active inputs are exactly {ERK, JUN, GLI, p38, TCF}; level 1 if active inputs are exactly {ERK, JUN, GLI, p38, TCF, mTORC1}; level 1 if active inputs are exactly {ERK, JUN, GLI, p38, TCF, AR_ERG}; level 1 if active inputs are exactly {ERK, JUN, GLI, p38, TCF, AR_ERG, mTORC1}; level 1 if active inputs are exactly {ERK, JUN, GLI, p38, SHH}; level 1 if active inputs are exactly {ERK, JUN, GLI, p38, SHH, mTORC1}; level 1 if active inputs are exactly {ERK, JUN, GLI, p38, SHH, AR_ERG}; level 1 if active inputs are exactly {ERK, JUN, GLI, p38, SHH, AR_ERG, mTORC1}; level 1 if active inputs are exactly {ERK, JUN, GLI, p38, SHH, TCF}; level 1 if active inputs are exactly {ERK, JUN, GLI, p38, SHH, TCF, mTORC1}; level 1 if active inputs are exactly {ERK, JUN, GLI, p38, SHH, TCF, AR_ERG}; level 1 if active inputs are exactly {ERK, JUN, GLI, p38, SHH, TCF, AR_ERG, mTORC1}; level 1 if active inputs are exactly {ERK, JUN, GLI, NF_kB, p38}; level 1 if active inputs are exactly {ERK, JUN, GLI, NF_kB, p38, mTORC1}; level 1 if active inputs are exactly {ERK, JUN, GLI, NF_kB, p38, AR_ERG}; level 1 if active inputs are exactly {ERK, JUN, GLI, NF_kB, p38, AR_ERG, mTORC1}; level 1 if active inputs are exactly {ERK, JUN, GLI, NF_kB, p38, TCF}; level 1 if active inputs are exactly {ERK, JUN, GLI, NF_kB, p38, TCF, mTORC1}; level 1 if active inputs are exactly {ERK, JUN, GLI, NF_kB, p38, TCF, AR_ERG}; level 1 if active inputs are exactly {ERK, JUN, GLI, NF_kB, p38, TCF, AR_ERG, mTORC1}; level 1 if active inputs are exactly {ERK, JUN, GLI, NF_kB, p38, SHH}; level 1 if active inputs are exactly {ERK, JUN, GLI, NF_kB, p38, SHH, mTORC1}; level 1 if active inputs are exactly {ERK, JUN, GLI, NF_kB, p38, SHH, AR_ERG}; level 1 if active inputs are exactly {ERK, JUN, GLI, NF_kB, p38, SHH, AR_ERG, mTORC1}; level 1 if active inputs are exactly {ERK, JUN, GLI, NF_kB, p38, SHH, TCF}; level 1 if active inputs are exactly {ERK, JUN, GLI, NF_kB, p38, SHH, TCF, mTORC1}; level 1 if active inputs are exactly {ERK, JUN, GLI, NF_kB, p38, SHH, TCF, AR_ERG}; level 1 if active inputs are exactly {ERK, JUN, GLI, NF_kB, p38, SHH, TCF, AR_ERG, mTORC1}; level 1 if active inputs are exactly {ERK, FOS, p38}; level 1 if active inputs are exactly {ERK, FOS, p38, mTORC1}; level 1 if active inputs are exactly {ERK, FOS, p38, AR_ERG}; level 1 if active inputs are exactly {ERK, FOS, p38, AR_ERG, mTORC1}; level 1 if active inputs are exactly {ERK, FOS, p38, TCF}; level 1 if active inputs are exactly {ERK, FOS, p38, TCF, mTORC1}; level 1 if active inputs are exactly {ERK, FOS, p38, TCF, AR_ERG}; level 1 if active inputs are exactly {ERK, FOS, p38, TCF, AR_ERG, mTORC1}; level 1 if active inputs are exactly {ERK, FOS, p38, SHH}; level 1 if active inputs are exactly {ERK, FOS, p38, SHH, mTORC1}; level 1 if active inputs are exactly {ERK, FOS, p38, SHH, AR_ERG}; level 1 if active inputs are exactly {ERK, FOS, p38, SHH, AR_ERG, mTORC1}; level 1 if active inputs are exactly {ERK, FOS, p38, SHH, TCF}; level 1 if active inputs are exactly {ERK, FOS, p38, SHH, TCF, mTORC1}; level 1 if active inputs are exactly {ERK, FOS, p38, SHH, TCF, AR_ERG}; level 1 if active inputs are exactly {ERK, FOS, p38, SHH, TCF, AR_ERG, mTORC1}; level 1 if active inputs are exactly {ERK, FOS, NF_kB, p38}; level 1 if active inputs are exactly {ERK, FOS, NF_kB, p38, mTORC1}; level 1 if active inputs are exactly {ERK, FOS, NF_kB, p38, AR_ERG}; level 1 if active inputs are exactly {ERK, FOS, NF_kB, p38, AR_ERG, mTORC1}; level 1 if active inputs are exactly {ERK, FOS, NF_kB, p38, TCF}; level 1 if active inputs are exactly {ERK, FOS, NF_kB, p38, TCF, mTORC1}; level 1 if active inputs are exactly {ERK, FOS, NF_kB, p38, TCF, AR_ERG}; level 1 if active inputs are exactly {ERK, FOS, NF_kB, p38, TCF, AR_ERG, mTORC1}; level 1 if active inputs are exactly {ERK, FOS, NF_kB, p38, SHH}; level 1 if active inputs are exactly {ERK, FOS, NF_kB, p38, SHH, mTORC1}; level 1 if active inputs are exactly {ERK, FOS, NF_kB, p38, SHH, AR_ERG}; level 1 if active inputs are exactly {ERK, FOS, NF_kB, p38, SHH, AR_ERG, mTORC1}; level 1 if active inputs are exactly {ERK, FOS, NF_kB, p38, SHH, TCF}; level 1 if active inputs are exactly {ERK, FOS, NF_kB, p38, SHH, TCF, mTORC1}; level 1 if active inputs are exactly {ERK, FOS, NF_kB, p38, SHH, TCF, AR_ERG}; level 1 if active inputs are exactly {ERK, FOS, NF_kB, p38, SHH, TCF, AR_ERG, mTORC1}; level 1 if active inputs are exactly {ERK, FOS, GLI, p38}; level 1 if active inputs are exactly {ERK, FOS, GLI, p38, mTORC1}; level 1 if active inputs are exactly {ERK, FOS, GLI, p38, AR_ERG}; level 1 if active inputs are exactly {ERK, FOS, GLI, p38, AR_ERG, mTORC1}; level 1 if active inputs are exactly {ERK, FOS, GLI, p38, TCF}; level 1 if active inputs are exactly {ERK, FOS, GLI, p38, TCF, mTORC1}; level 1 if active inputs are exactly {ERK, FOS, GLI, p38, TCF, AR_ERG}; level 1 if active inputs are exactly {ERK, FOS, GLI, p38, TCF, AR_ERG, mTORC1}; level 1 if active inputs are exactly {ERK, FOS, GLI, p38, SHH}; level 1 if active inputs are exactly {ERK, FOS, GLI, p38, SHH, mTORC1}; level 1 if active inputs are exactly {ERK, FOS, GLI, p38, SHH, AR_ERG}; level 1 if active inputs are exactly {ERK, FOS, GLI, p38, SHH, AR_ERG, mTORC1}; level 1 if active inputs are exactly {ERK, FOS, GLI, p38, SHH, TCF}; level 1 if active inputs are exactly {ERK, FOS, GLI, p38, SHH, TCF, mTORC1}; level 1 if active inputs are exactly {ERK, FOS, GLI, p38, SHH, TCF, AR_ERG}; level 1 if active inputs are exactly {ERK, FOS, GLI, p38, SHH, TCF, AR_ERG, mTORC1}; level 1 if active inputs are exactly {ERK, FOS, GLI, NF_kB, p38}; level 1 if active inputs are exactly {ERK, FOS, GLI, NF_kB, p38, mTORC1}; level 1 if active inputs are exactly {ERK, FOS, GLI, NF_kB, p38, AR_ERG}; level 1 if active inputs are exactly {ERK, FOS, GLI, NF_kB, p38, AR_ERG, mTORC1}; level 1 if active inputs are exactly {ERK, FOS, GLI, NF_kB, p38, TCF}; level 1 if active inputs are exactly {ERK, FOS, GLI, NF_kB, p38, TCF, mTORC1}; level 1 if active inputs are exactly {ERK, FOS, GLI, NF_kB, p38, TCF, AR_ERG}; level 1 if active inputs are exactly {ERK, FOS, GLI, NF_kB, p38, TCF, AR_ERG, mTORC1}; level 1 if active inputs are exactly {ERK, FOS, GLI, NF_kB, p38, SHH}; level 1 if active inputs are exactly {ERK, FOS, GLI, NF_kB, p38, SHH, mTORC1}; level 1 if active inputs are exactly {ERK, FOS, GLI, NF_kB, p38, SHH, AR_ERG}; level 1 if active inputs are exactly {ERK, FOS, GLI, NF_kB, p38, SHH, AR_ERG, mTORC1}; level 1 if active inputs are exactly {ERK, FOS, GLI, NF_kB, p38, SHH, TCF}; level 1 if active inputs are exactly {ERK, FOS, GLI, NF_kB, p38, SHH, TCF, mTORC1}; level 1 if active inputs are exactly {ERK, FOS, GLI, NF_kB, p38, SHH, TCF, AR_ERG}; level 1 if active inputs are exactly {ERK, FOS, GLI, NF_kB, p38, SHH, TCF, AR_ERG, mTORC1}; level 1 if active inputs are exactly {ERK, FOS, JUN, p38}; level 1 if active inputs are exactly {ERK, FOS, JUN, p38, mTORC1}; level 1 if active inputs are exactly {ERK, FOS, JUN, p38, AR_ERG}; level 1 if active inputs are exactly {ERK, FOS, JUN, p38, AR_ERG, mTORC1}; level 1 if active inputs are exactly {ERK, FOS, JUN, p38, TCF}; level 1 if active inputs are exactly {ERK, FOS, JUN, p38, TCF, mTORC1}; level 1 if active inputs are exactly {ERK, FOS, JUN, p38, TCF, AR_ERG}; level 1 if active inputs are exactly {ERK, FOS, JUN, p38, TCF, AR_ERG, mTORC1}; level 1 if active inputs are exactly {ERK, FOS, JUN, p38, SHH}; level 1 if active inputs are exactly {ERK, FOS, JUN, p38, SHH, mTORC1}; level 1 if active inputs are exactly {ERK, FOS, JUN, p38, SHH, AR_ERG}; level 1 if active inputs are exactly {ERK, FOS, JUN, p38, SHH, AR_ERG, mTORC1}; level 1 if active inputs are exactly {ERK, FOS, JUN, p38, SHH, TCF}; level 1 if active inputs are exactly {ERK, FOS, JUN, p38, SHH, TCF, mTORC1}; level 1 if active inputs are exactly {ERK, FOS, JUN, p38, SHH, TCF, AR_ERG}; level 1 if active inputs are exactly {ERK, FOS, JUN, p38, SHH, TCF, AR_ERG, mTORC1}; level 1 if active inputs are exactly {ERK, FOS, JUN, NF_kB, p38}; level 1 if active inputs are exactly {ERK, FOS, JUN, NF_kB, p38, mTORC1}; level 1 if active inputs are exactly {ERK, FOS, JUN, NF_kB, p38, AR_ERG}; level 1 if active inputs are exactly {ERK, FOS, JUN, NF_kB, p38, AR_ERG, mTORC1}; level 1 if active inputs are exactly {ERK, FOS, JUN, NF_kB, p38, TCF}; level 1 if active inputs are exactly {ERK, FOS, JUN, NF_kB, p38, TCF, mTORC1}; level 1 if active inputs are exactly {ERK, FOS, JUN, NF_kB, p38, TCF, AR_ERG}; level 1 if active inputs are exactly {ERK, FOS, JUN, NF_kB, p38, TCF, AR_ERG, mTORC1}; level 1 if active inputs are exactly {ERK, FOS, JUN, NF_kB, p38, SHH}; level 1 if active inputs are exactly {ERK, FOS, JUN, NF_kB, p38, SHH, mTORC1}; level 1 if active inputs are exactly {ERK, FOS, JUN, NF_kB, p38, SHH, AR_ERG}; level 1 if active inputs are exactly {ERK, FOS, JUN, NF_kB, p38, SHH, AR_ERG, mTORC1}; level 1 if active inputs are exactly {ERK, FOS, JUN, NF_kB, p38, SHH, TCF}; level 1 if active inputs are exactly {ERK, FOS, JUN, NF_kB, p38, SHH, TCF, mTORC1}; level 1 if active inputs are exactly {ERK, FOS, JUN, NF_kB, p38, SHH, TCF, AR_ERG}; level 1 if active inputs are exactly {ERK, FOS, JUN, NF_kB, p38, SHH, TCF, AR_ERG, mTORC1}; level 1 if active inputs are exactly {ERK, FOS, JUN, GLI, p38}; level 1 if active inputs are exactly {ERK, FOS, JUN, GLI, p38, mTORC1}; level 1 if active inputs are exactly {ERK, FOS, JUN, GLI, p38, AR_ERG}; level 1 if active inputs are exactly {ERK, FOS, JUN, GLI, p38, AR_ERG, mTORC1}; level 1 if active inputs are exactly {ERK, FOS, JUN, GLI, p38, TCF}; level 1 if active inputs are exactly {ERK, FOS, JUN, GLI, p38, TCF, mTORC1}; level 1 if active inputs are exactly {ERK, FOS, JUN, GLI, p38, TCF, AR_ERG}; level 1 if active inputs are exactly {ERK, FOS, JUN, GLI, p38, TCF, AR_ERG, mTORC1}; level 1 if active inputs are exactly {ERK, FOS, JUN, GLI, p38, SHH}; level 1 if active inputs are exactly {ERK, FOS, JUN, GLI, p38, SHH, mTORC1}; level 1 if active inputs are exactly {ERK, FOS, JUN, GLI, p38, SHH, AR_ERG}; level 1 if active inputs are exactly {ERK, FOS, JUN, GLI, p38, SHH, AR_ERG, mTORC1}; level 1 if active inputs are exactly {ERK, FOS, JUN, GLI, p38, SHH, TCF}; level 1 if active inputs are exactly {ERK, FOS, JUN, GLI, p38, SHH, TCF, mTORC1}; level 1 if active inputs are exactly {ERK, FOS, JUN, GLI, p38, SHH, TCF, AR_ERG}; level 1 if active inputs are exactly {ERK, FOS, JUN, GLI, p38, SHH, TCF, AR_ERG, mTORC1}; level 1 if active inputs are exactly {ERK, FOS, JUN, GLI, NF_kB, p38}; level 1 if active inputs are exactly {ERK, FOS, JUN, GLI, NF_kB, p38, mTORC1}; level 1 if active inputs are exactly {ERK, FOS, JUN, GLI, NF_kB, p38, AR_ERG}; level 1 if active inputs are exactly {ERK, FOS, JUN, GLI, NF_kB, p38, AR_ERG, mTORC1}; level 1 if active inputs are exactly {ERK, FOS, JUN, GLI, NF_kB, p38, TCF}; level 1 if active inputs are exactly {ERK, FOS, JUN, GLI, NF_kB, p38, TCF, mTORC1}; level 1 if active inputs are exactly {ERK, FOS, JUN, GLI, NF_kB, p38, TCF, AR_ERG}; level 1 if active inputs are exactly {ERK, FOS, JUN, GLI, NF_kB, p38, TCF, AR_ERG, mTORC1}; level 1 if active inputs are exactly {ERK, FOS, JUN, GLI, NF_kB, p38, SHH}; level 1 if active inputs are exactly {ERK, FOS, JUN, GLI, NF_kB, p38, SHH, mTORC1}; level 1 if active inputs are exactly {ERK, FOS, JUN, GLI, NF_kB, p38, SHH, AR_ERG}; level 1 if active inputs are exactly {ERK, FOS, JUN, GLI, NF_kB, p38, SHH, AR_ERG, mTORC1}; level 1 if active inputs are exactly {ERK, FOS, JUN, GLI, NF_kB, p38, SHH, TCF}; level 1 if active inputs are exactly {ERK, FOS, JUN, GLI, NF_kB, p38, SHH, TCF, mTORC1}; level 1 if active inputs are exactly {ERK, FOS, JUN, GLI, NF_kB, p38, SHH, TCF, AR_ERG}; level 1 if active inputs are exactly {ERK, FOS, JUN, GLI, NF_kB, p38, SHH, TCF, AR_ERG, mTORC1}; level 1 if active inputs are exactly {ERG, mTORC1}; level 1 if active inputs are exactly {ERG, AR_ERG, mTORC1}; level 1 if active inputs are exactly {ERG, TCF, mTORC1}; level 1 if active inputs are exactly {ERG, TCF, AR_ERG, mTORC1}; level 1 if active inputs are exactly {ERG, SHH, mTORC1}; level 1 if active inputs are exactly {ERG, SHH, AR_ERG, mTORC1}; level 1 if active inputs are exactly {ERG, SHH, TCF, mTORC1}; level 1 if active inputs are exactly {ERG, SHH, TCF, AR_ERG, mTORC1}; level 1 if active inputs are exactly {ERG, NF_kB, mTORC1}; level 1 if active inputs are exactly {ERG, NF_kB, AR_ERG, mTORC1}; level 1 if active inputs are exactly {ERG, NF_kB, TCF, mTORC1}; level 1 if active inputs are exactly {ERG, NF_kB, TCF, AR_ERG, mTORC1}; level 1 if active inputs are exactly {ERG, NF_kB, SHH, mTORC1}; level 1 if active inputs are exactly {ERG, NF_kB, SHH, AR_ERG, mTORC1}; level 1 if active inputs are exactly {ERG, NF_kB, SHH, TCF, mTORC1}; level 1 if active inputs are exactly {ERG, NF_kB, SHH, TCF, AR_ERG, mTORC1}; level 1 if active inputs are exactly {ERG, GLI, mTORC1}; level 1 if active inputs are exactly {ERG, GLI, AR_ERG, mTORC1}; level 1 if active inputs are exactly {ERG, GLI, TCF, mTORC1}; level 1 if active inputs are exactly {ERG, GLI, TCF, AR_ERG, mTORC1}; level 1 if active inputs are exactly {ERG, GLI, SHH, mTORC1}; level 1 if active inputs are exactly {ERG, GLI, SHH, AR_ERG, mTORC1}; level 1 if active inputs are exactly {ERG, GLI, SHH, TCF, mTORC1}; level 1 if active inputs are exactly {ERG, GLI, SHH, TCF, AR_ERG, mTORC1}; level 1 if active inputs are exactly {ERG, GLI, NF_kB, mTORC1}; level 1 if active inputs are exactly {ERG, GLI, NF_kB, AR_ERG, mTORC1}; level 1 if active inputs are exactly {ERG, GLI, NF_kB, TCF, mTORC1}; level 1 if active inputs are exactly {ERG, GLI, NF_kB, TCF, AR_ERG, mTORC1}; level 1 if active inputs are exactly {ERG, GLI, NF_kB, SHH, mTORC1}; level 1 if active inputs are exactly {ERG, GLI, NF_kB, SHH, AR_ERG, mTORC1}; level 1 if active inputs are exactly {ERG, GLI, NF_kB, SHH, TCF, mTORC1}; level 1 if active inputs are exactly {ERG, GLI, NF_kB, SHH, TCF, AR_ERG, mTORC1}; level 1 if active inputs are exactly {ERG, JUN, mTORC1}; level 1 if active inputs are exactly {ERG, JUN, AR_ERG, mTORC1}; level 1 if active inputs are exactly {ERG, JUN, TCF, mTORC1}; level 1 if active inputs are exactly {ERG, JUN, TCF, AR_ERG, mTORC1}; level 1 if active inputs are exactly {ERG, JUN, SHH, mTORC1}; level 1 if active inputs are exactly {ERG, JUN, SHH, AR_ERG, mTORC1}; level 1 if active inputs are exactly {ERG, JUN, SHH, TCF, mTORC1}; level 1 if active inputs are exactly {ERG, JUN, SHH, TCF, AR_ERG, mTORC1}; level 1 if active inputs are exactly {ERG, JUN, NF_kB, mTORC1}; level 1 if active inputs are exactly {ERG, JUN, NF_kB, AR_ERG, mTORC1}; level 1 if active inputs are exactly {ERG, JUN, NF_kB, TCF, mTORC1}; level 1 if active inputs are exactly {ERG, JUN, NF_kB, TCF, AR_ERG, mTORC1}; level 1 if active inputs are exactly {ERG, JUN, NF_kB, SHH, mTORC1}; level 1 if active inputs are exactly {ERG, JUN, NF_kB, SHH, AR_ERG, mTORC1}; level 1 if active inputs are exactly {ERG, JUN, NF_kB, SHH, TCF, mTORC1}; level 1 if active inputs are exactly {ERG, JUN, NF_kB, SHH, TCF, AR_ERG, mTORC1}; level 1 if active inputs are exactly {ERG, JUN, GLI, mTORC1}; level 1 if active inputs are exactly {ERG, JUN, GLI, AR_ERG, mTORC1}; level 1 if active inputs are exactly {ERG, JUN, GLI, TCF, mTORC1}; level 1 if active inputs are exactly {ERG, JUN, GLI, TCF, AR_ERG, mTORC1}; level 1 if active inputs are exactly {ERG, JUN, GLI, SHH, mTORC1}; level 1 if active inputs are exactly {ERG, JUN, GLI, SHH, AR_ERG, mTORC1}; level 1 if active inputs are exactly {ERG, JUN, GLI, SHH, TCF, mTORC1}; level 1 if active inputs are exactly {ERG, JUN, GLI, SHH, TCF, AR_ERG, mTORC1}; level 1 if active inputs are exactly {ERG, JUN, GLI, NF_kB, mTORC1}; level 1 if active inputs are exactly {ERG, JUN, GLI, NF_kB, AR_ERG, mTORC1}; level 1 if active inputs are exactly {ERG, JUN, GLI, NF_kB, TCF, mTORC1}; level 1 if active inputs are exactly {ERG, JUN, GLI, NF_kB, TCF, AR_ERG, mTORC1}; level 1 if active inputs are exactly {ERG, JUN, GLI, NF_kB, SHH, mTORC1}; level 1 if active inputs are exactly {ERG, JUN, GLI, NF_kB, SHH, AR_ERG, mTORC1}; level 1 if active inputs are exactly {ERG, JUN, GLI, NF_kB, SHH, TCF, mTORC1}; level 1 if active inputs are exactly {ERG, JUN, GLI, NF_kB, SHH, TCF, AR_ERG, mTORC1}; level 1 if active inputs are exactly {ERG, FOS, mTORC1}; level 1 if active inputs are exactly {ERG, FOS, AR_ERG, mTORC1}; level 1 if active inputs are exactly {ERG, FOS, TCF, mTORC1}; level 1 if active inputs are exactly {ERG, FOS, TCF, AR_ERG, mTORC1}; level 1 if active inputs are exactly {ERG, FOS, SHH, mTORC1}; level 1 if active inputs are exactly {ERG, FOS, SHH, AR_ERG, mTORC1}; level 1 if active inputs are exactly {ERG, FOS, SHH, TCF, mTORC1}; level 1 if active inputs are exactly {ERG, FOS, SHH, TCF, AR_ERG, mTORC1}; level 1 if active inputs are exactly {ERG, FOS, NF_kB, mTORC1}; level 1 if active inputs are exactly {ERG, FOS, NF_kB, AR_ERG, mTORC1}; level 1 if active inputs are exactly {ERG, FOS, NF_kB, TCF, mTORC1}; level 1 if active inputs are exactly {ERG, FOS, NF_kB, TCF, AR_ERG, mTORC1}; level 1 if active inputs are exactly {ERG, FOS, NF_kB, SHH, mTORC1}; level 1 if active inputs are exactly {ERG, FOS, NF_kB, SHH, AR_ERG, mTORC1}; level 1 if active inputs are exactly {ERG, FOS, NF_kB, SHH, TCF, mTORC1}; level 1 if active inputs are exactly {ERG, FOS, NF_kB, SHH, TCF, AR_ERG, mTORC1}; level 1 if active inputs are exactly {ERG, FOS, GLI, mTORC1}; level 1 if active inputs are exactly {ERG, FOS, GLI, AR_ERG, mTORC1}; level 1 if active inputs are exactly {ERG, FOS, GLI, TCF, mTORC1}; level 1 if active inputs are exactly {ERG, FOS, GLI, TCF, AR_ERG, mTORC1}; level 1 if active inputs are exactly {ERG, FOS, GLI, SHH, mTORC1}; level 1 if active inputs are exactly {ERG, FOS, GLI, SHH, AR_ERG, mTORC1}; level 1 if active inputs are exactly {ERG, FOS, GLI, SHH, TCF, mTORC1}; level 1 if active inputs are exactly {ERG, FOS, GLI, SHH, TCF, AR_ERG, mTORC1}; level 1 if active inputs are exactly {ERG, FOS, GLI, NF_kB, mTORC1}; level 1 if active inputs are exactly {ERG, FOS, GLI

This is defaultID (GINsim logical model, repository sybila/biodivine-boolean-models). (part 5 of 16)